RHEA:58020: 6alpha,8beta-hydroxygermacra-1(10),4,11(13)-trien-12-oate + H(+) = eupatolide + H2O

Participants:
- 6alpha,8beta-hydroxygermacra-1(10),4,11(13)-trien-12-oate [6α,8β-hydroxygermacra-1(10),4,11(13)-trien-12-oate]: CHEBI:142466; formula C15H21O4, charge -1; SMILES C=C(C(=O)[O-])[C@H]1[C@H](O)/C=C(\C)CC/C=C(\C)C[C@H]1O
- H(+) [hydron]: CHEBI:15378; formula H, charge 1; SMILES [H+]
- eupatolide: CHEBI:4935; formula C15H20O3, charge 0; SMILES C=C1C(=O)O[C@@H]2/C=C(\C)CC/C=C(\C)C[C@@H](O)[C@@H]12
- H2O [water]: CHEBI:15377; formula H2O, charge 0; SMILES O
Reaction SMILES (left to right): C=C(C(=O)[O-])[C@H]1[C@H](O)/C=C(\C)CC/C=C(\C)C[C@H]1O.[H+]>>[H][C@@]12/C=C(\C)CC/C=C(\C)C[C@@H](O)[C@@]1([H])C(=C)C(=O)O2.[H]O[H]
Status: approved, chemically balanced.
Cross-references: MetaCyc RXN-20053
Comment: RHEA:58020 part of RHEA:57972 This reaction can occur spontaneously.

Literature: PMID:29758164
